Protein: NAT1 (N-acetyltransferase 1)
Organism: Homo sapiens
Source: PhosphoSitePlus regulatory sites
Protein type: ACETYLTRANSFERASE; Acetyltransferase; EC 2.3.1.5; Secondary Metabolites Metabolism - caffeine; Xenobiotic Metabolism - drug metabolism - other enzymes
UniProt: P18440

Modified sites with a known effect (2):
- K100 acetylation: VYSTPAKkYSTGMIH | domain Acetyltransf_2 | function: molecular association, regulation; enzymatic activity, inhibited | protein binding: PPAT (disrupted) | note: acetylation inhibited the allosteric effects of ATP on NAT1 | PMID 32487734
- K188 acetylation: LEDSKYRkIYSFTLK | domain Acetyltransf_2 | function: molecular association, regulation; enzymatic activity, inhibited | protein binding: PPAT (disrupted) | note: acetylation inhibited the allosteric effects of ATP on NAT1 | PMID 32487734
